Zinc Acetate
Mus musculus, Comparative Toxicogenomics Database, MeSH D019345

Zinc Acetate results in increased expression of protein:
- Mt1, Mt2 (PMID 15306638)

Zinc Acetate results in increased expression of mRNA:
- Mt2 (PMID 8876661)

Interactions in context:
- [ATP7B gene mutant form results in increased susceptibility to Zinc Acetate] promotes the reaction [NR1H4 protein binds to ABCB11 promoter] (PMID 26241054)
- [ATP7B gene mutant form results in increased susceptibility to Zinc Acetate] promotes the reaction [RXRA protein binds to ABCB11 promoter] (PMID 26241054)
- [ATP7B gene mutant form results in increased susceptibility to Zinc Acetate] which results in increased expression of ABCB11 mRNA (PMID 26241054)
- ATP7B gene mutant form results in increased susceptibility to Zinc Acetate (PMID 26241054)
- [ATP7B gene mutant form results in increased susceptibility to Zinc Acetate] promotes the reaction [RXRA protein binds to NR0B2 promoter] (PMID 26241054)
- [ATP7B gene mutant form results in increased susceptibility to Zinc Acetate] which results in increased expression of NR0B2 mRNA (PMID 26241054)
- [ATP7B gene mutant form results in increased susceptibility to Zinc Acetate] which results in increased expression of RXRA mRNA (PMID 26241054)
- [Zinc Acetate results in increased abundance of Zinc] inhibits the reaction [[lead acetate results in increased abundance of Lead] which results in decreased expression of BSG protein] (PMID 34508822)
- [Zinc Acetate results in increased abundance of Zinc] inhibits the reaction [[lead acetate results in increased abundance of Lead] which results in decreased expression of PFKM protein] (PMID 34508822)
- [Zinc Acetate results in increased abundance of Zinc] inhibits the reaction [[lead acetate results in increased abundance of Lead] which results in increased expression of SLC16A3 protein] (PMID 34508822)
- [Zinc Acetate results in increased abundance of Zinc] inhibits the reaction [[lead acetate results in increased abundance of Lead] which results in decreased expression of SLC2A1 protein] (PMID 34508822)
- [Zinc Acetate results in increased abundance of Zinc] inhibits the reaction [[lead acetate results in increased abundance of Lead] which results in decreased activity of SOD1 protein] (PMID 34508822)

Effects on cell and tissue processes:
- [Zinc Acetate results in increased abundance of Zinc] inhibits the reaction [[[lead acetate results in increased abundance of Lead] which affects ATP metabolic process] which results in decreased abundance of Adenosine Triphosphate], in Testis (PMID 34508822)
- [Zinc Acetate results in increased abundance of Zinc] inhibits the reaction [[lead acetate results in increased abundance of Lead] which results in decreased cellular metabolic process], in Epididymis, Spermatozoa (PMID 34508822)
- [Zinc Acetate results in increased abundance of Zinc] inhibits the reaction [[lead acetate results in increased abundance of Lead] which results in increased cellular response to DNA damage stimulus], in Epididymis, Spermatozoa (PMID 34508822)
- [Zinc Acetate results in increased abundance of Zinc] inhibits the reaction [[[lead acetate results in increased abundance of Lead] which affects glucose metabolic process] which results in decreased abundance of Glucose], in Testis (PMID 34508822)
- [Zinc Acetate results in increased abundance of Zinc] inhibits the reaction [[[lead acetate results in increased abundance of Lead] which affects glutathione metabolic process] which results in decreased abundance of Glutathione], in Testis (PMID 34508822)
- [Zinc Acetate results in increased abundance of Zinc] inhibits the reaction [[lead acetate results in increased abundance of Lead] which results in decreased lactate dehydrogenase activity], in Testis (PMID 34508822)
- [Zinc Acetate results in increased abundance of Zinc] inhibits the reaction [[[lead acetate results in increased abundance of Lead] which affects lactate metabolic process] which results in decreased abundance of Lactic Acid], in Testis (PMID 34508822)
- [Zinc Acetate results in increased abundance of Zinc] which affects lead ion transport, in Blood (PMID 34508822)
- [Zinc Acetate results in increased abundance of Zinc] which affects lead ion transport, in Testis (PMID 34508822)
- [[Zinc Acetate results in increased abundance of Zinc] which affects lead ion transport] results in decreased uptake of [lead acetate results in increased abundance of Lead], in Blood (PMID 34508822)
- [[Zinc Acetate results in increased abundance of Zinc] which affects lead ion transport] results in decreased uptake of [lead acetate results in increased abundance of Lead], in Testis (PMID 34508822)
- [Zinc Acetate results in increased abundance of Zinc] inhibits the reaction [[[lead acetate co-treated with Lead] affects lipid catabolic process] which results in increased abundance of Malondialdehyde], in Testis (PMID 34508822)
- [Zinc Acetate results in increased abundance of Zinc] inhibits the reaction [[[lead acetate results in increased abundance of Lead] which affects pyruvate metabolic process] which results in decreased abundance of Pyruvic Acid], in Testis (PMID 34508822)
- [Zinc Acetate results in increased abundance of Zinc] inhibits the reaction [[lead acetate results in increased abundance of Lead] which results in decreased spermatogenesis], in Epididymis, Spermatozoa (PMID 34508822)
